ROS/RNS (Reactive Oxygen Species/Nitrogen Species)
Signalling relations curated in SPIKE. Organism: Homo sapiens.
Reactive nitrogen species act together with reactive oxygen species (ROS) to damage cells, causing nitrosative stress. Therefore, these two species are often collectively referred to as ROS/RNS.

Upstream: BNIP3L activates (+) ROS/RNS [Ding 2010, PMID 20573959]
Upstream: UV activates (+) ROS/RNS [He 2002, PMID 11897511] [Bossi 2008, PMID 18523985]
Downstream: ROS/RNS inhibits (-) the regulation of LC3-PE by ATG4B, acting on ATG4B. oxidation [Scherz-Shouval 2007, PMID 17347651]
Downstream: ROS/RNS inhibits (-) ATG4A. oxidation of critical Cys in catalytic site [Scherz-Shouval 2007, PMID 17347651]
Downstream: ROS/RNS inhibits (-) ATG4B. ROS, H2O2 cause oxidation of Cys near catalytic site in Atg4 [Scherz-Shouval 2007, PMID 17347651]
Downstream: ROS/RNS activates (+) ATM by indirect [Alexander 2010, PMID 20160076]
Downstream: ROS/RNS inhibits (-) MTOR by indirect [Ding 2010, PMID 20573959]
Downstream: ROS/RNS activates (+) HMGB1 by indirect. promotes translocation to cytoplasm [Tang 2010, PMID 20819940]
Downstream: ROS/RNS activates (+) Damaged DNA bases [Zhang 2009, PMID 19234540]
Downstream: ROS/RNS activates (+) APEX1 [Pines 2005, PMID 16077024]
Interacts with: H2O2 [PMID 16760486]